A lipid-related gene of Mus musculus (LIPID MAPS Proteome Database).

EC Number: 2.7.7.41
Catalytic Activity: CTP + phosphatidate = diphosphate + CDP- diacylglycerol.
Cofactor: Name=Mg(2+); Xref=ChEBI:CHEBI:18420; Evidence={ECO:0000250};
Function: Provides CDP-diacylglycerol, an important precursor for the synthesis of phosphatidylinositol (PtdIns), phosphatidylglycerol, and cardiolipin. Overexpression may amplify cellular signaling responses from cytokines. May also play an important role in the signal transduction mechanism of retina and neural cells (By similarity). {ECO:0000250}.
Pathway: Phospholipid metabolism; CDP-diacylglycerol biosynthesis; CDP-diacylglycerol from sn-glycerol 3-phosphate: step 3/3.
Similarity: Belongs to the CDS family. {ECO:0000305}.
Subcellular Location: Endoplasmic reticulum membrane {ECO:0000250}; Multi-pass membrane protein {ECO:0000250}. Note=Cytoplasmic aspect of the endoplasmic reticulum. {ECO:0000250}.
Subunit: Interacts with FOS; this interaction may enhance catalytic activity. {ECO:0000269 PubMed:22105363}.
Tissue Specificity: Highly expressed in the inner segment of the photoreceptor layer of adult retina. {ECO:0000269 PubMed:9889000}.
KEGG pathways: Glycerophospholipid metabolism; Metabolic pathways; Phosphatidylinositol signaling system
GO function: phosphatidate cytidylyltransferase activity (ISS)
GO process: CDP-diacylglycerol biosynthetic process (ISS); phosphatidylinositol biosynthetic process (ISS)
GO component: endoplasmic reticulum (IDA); endoplasmic reticulum membrane (IEA); integral component of membrane (IEA)
Domains: Phosphatidate cytidylyltransferase; Phosphatidate cytidylyltransferase, eukaryota

Name of this entry: Cds1, CDP-diacylglycerol synthase 1 (Mus musculus).